Modular design to enhance the level of intracellular NAD(H/+) in B
Enhancing cellulase biosynthesis of Bacillus subtilis Z2 by regulating intracellular NADH level. Shuai Liu, et al. iScience. 2025 May 16;28(5). PMC12019202, F1

Schematic of modular design to enhance the level of intracellular NAD(H/+) in B. subtilis Z2(A) The NAD+ biosynthesis and NADH regeneration pathway of wild-type B. subtilis Z2 are categorized into four metabolic modules. Module 1–3 is the NAD+ synthesis pathway. L-aspartate (L-Asp) is the de novo precursor of NAD+ in Module 1 (de novo pathway). Module 2 involves salvage pathway by assimilating nicotinic acid (Na) and nicotinamide (Nm). Module 3 is the universal biosynthesis pathway as a common part of the de novo and salvage pathways. Module 4 (TCA cycle) is NADH regeneration pathway. Genes related to the Module 4 were mdh, icd, and sucB.(B) Recombinant B. subtilis Z2 harboring five homogeneously and heterogeneously introduced genes ycel, nadV, nadM, mdh, and sucB to enhance the level of intracellular NAD(H/+) and NADH regeneration. Abbreviations: Asp, aspartate; NMN, nicotinamide mononucleotide; NaMN, nicotinic acid mononucleotide; NaAD, nicotinic acid adenine dinucleotide; TCA, tricarboxylic acid cycle; IA, α-iminosuccinate; Qa, quinolinic acid

Automatic matches of the figure's words to Homo sapiens gene names (unchecked): MDH2, BEX3, DECR1, GNPTAB, STATH, KRT12, SECTM1
